ModelSEED biochemistry: compounds

L-aspartyl 9-O-10-oxo-(12Z)-octadecenoate ester residue (cpd38353): formula C22H35NO6R2, charge 0; SMILES *[NH2+][C@@H](CC(=O)OC(CCCCCCCC(=O)[O-])C(=O)C/C=C\CCCCC)C(*)=O; synonyms L-aspartyl 9-O-10-oxo-(12Z)-octadecenoic acid residue(1-); ChEBI 143138
9S,10-epoxy-(10,12Z)-octadecadienoate (cpd38354): formula C18H29O3, charge -1; SMILES CCCCC/C=C\C=C1/O[C@H]1CCCCCCCC(=O)[O-]; InChIKey LVVCDOSOKGYQFY-KKJXIILJSA-M; synonyms (9S),10-epoxy-(10,12Z)-octadecadienoic acid(1-); 8-{(2S)-3-[(2Z)-oct-2-en-1-ylidene]oxiran-2-yl}octanoate; ChEBI 143139; reaction: H+ + 9S,10-epoxy-(10,12Z)-octadecadienoate + L-aspartyl-[protein] <=> 9-O-10-oxo-(12Z)-octadecenoate L-aspartatyl ester-[protein] (rxn54677)
Gly-L-Cys residue (cpd38355): formula C5H9N2O2R2S, charge 1; SMILES *[NH2+]CC(=O)N[C@@H](CS)C(*)=O; synonyms GC residue; glycyl-L-cysteine residue; ChEBI 143140
an N-hexadecanoyl-L-cysteine residue (cpd38359): formula C19H36NO2RS, charge 0; SMILES *C(=O)[C@H](CS)NC(=O)CCCCCCCCCCCCCCC; synonyms N-hexadecanoyl-L-cysteine residue; ChEBI 143147
(S)-codamine (cpd38360): formula C20H26NO4, charge 1; SMILES COc1cc2c(cc1O)[C@H](Cc1ccc(OC)c(OC)c1)[NH+](C)CC2; InChIKey OKORHWXYDBSYNO-INIZCTEOSA-O; synonyms (1S)-1-(3,4-dimethoxybenzyl)-7-hydroxy-6-methoxy-2-methyl-1,2,3,4-tetrahydroisoquinolinium; MetaCyc CPD-22271; ChEBI 143148; reaction: S-Adenosyl-L-methionine + (+)-Reticuline <=> S-Adenosyl-homocysteine + H+ + (S)-codamine (rxn54679)
N,N'-diacetylchitobionate (cpd38361): formula C16H27N2O12, charge -1; SMILES CC(=O)N[C@H]1[C@H](O[C@@H]([C@H](O)[C@@H](NC(C)=O)C(=O)[O-])[C@H](O)CO)O[C@H](CO)[C@@H](O)[C@@H]1O; InChIKey NKGJBHYZBYNMFS-XYLIUAONSA-M; ChEBI 143149; reaction: H2O + N,N'-diacetylchitobiono-1,5-lactone <=> H+ + N,N'-diacetylchitobionate (rxn54685)
N,N',N''-triacetylchitotrionate (cpd38362): formula C24H40N3O17, charge -1; SMILES CC(=O)N[C@H]1[C@H](O[C@@H]([C@H](O)[C@@H](NC(C)=O)C(=O)[O-])[C@H](O)CO)O[C@H](CO)[C@@H](O[C@@H]2O[C@H](CO)[C@@H](O)[C@H](O)[C@H]2NC(C)=O)[C@@H]1O; InChIKey VGLQYDNHJOMJBS-XUQOLGQRSA-M; ChEBI 143150; reaction: H2O + N,N',N''-triacetylchitotriono-1,5-lactone <=> H+ + N,N',N''-triacetylchitotrionate (rxn54686)
N,N',N'',N'''-tetraacetylchitotetraonate (cpd38363): formula C32H53N4O22, charge -1; SMILES CC(=O)N[C@H]1[C@H](O[C@@H]([C@H](O)[C@@H](NC(C)=O)C(=O)[O-])[C@H](O)CO)O[C@H](CO)[C@@H](O[C@@H]2O[C@H](CO)[C@@H](O[C@@H]3O[C@H](CO)[C@@H](O)[C@H](O)[C@H]3NC(C)=O)[C@H](O)[C@H]2NC(C)=O)[C@@H]1O; InChIKey VXRASKQZVKDFQM-GIWPWQNKSA-M; synonyms [(1->4)-N-acetyl-beta-D-glucosamyl]3-(1->4)-N-acetyl-2-deoxy-2-amino-D-gluconate; ChEBI 143151; reaction: H2O + N,N',N'',N'''-tetraacetylchitotetraono-1,5-lactone <=> H+ + N,N',N'',N'''-tetraacetylchitotetraonate (rxn54687)
N(2)-(4-aminobutanoyl)-L-arginine (cpd38365): formula C10H22N5O3, charge 1; SMILES NC(=[NH2+])NCCC[C@H](NC(=O)CCC[NH3+])C(=O)[O-]; InChIKey RWVVCWHSHOUJBD-ZETCQYMHSA-O; synonyms GABA-L-Arg; GABA-L-arginine; N(alpha)-(4-aminobutanoyl)-L-argininium; gamma-aminobutanoyl-L-arginine; gamma-aminobutyryl-L-argininium; ChEBI 143158; reaction: H2O + N(2)-(4-aminobutanoyl)-L-arginine <=> L-Arginine + GABA (rxn54695)
N(2)-(4-aminobutanoyl)-L-lysine (cpd38366): formula C10H22N3O3, charge 1; SMILES [NH3+]CCCC[C@H](NC(=O)CCC[NH3+])C(=O)[O-]; InChIKey OCBQYJFUZHJRIU-QMMMGPOBSA-O; synonyms GABA-L-Lys; GABA-L-lysinium; N(alpha)-(4-aminobutanoyl)-L-lysinium; gamma-aminobutanoyl-L-lysine; ChEBI 143159; reaction: H2O + N(2)-(4-aminobutanoyl)-L-lysine <=> L-Lysine + GABA (rxn54693)
N(2)-(4-aminobutanoyl)-L-ornithine (cpd38367): formula C9H20N3O3, charge 1; SMILES [NH3+]CCCC(=O)N[C@@H](CCC[NH3+])C(=O)[O-]; InChIKey PQOISWFOHLXORE-ZETCQYMHSA-O; synonyms GABA-L-Orn; GABA-L-ornithine; N(alpha)-(4-aminobutanoyl)-L-ornithine(1+); gamma-aminobutanoyl-L-ornithine; ChEBI 143160; reaction: H2O + N(2)-(4-aminobutanoyl)-L-ornithine <=> Ornithine + GABA (rxn54694)
D-xylobionate (cpd38371): formula C10H17O10, charge -1; SMILES O=C([O-])[C@H](O)[C@@H](O)[C@@H](CO)O[C@@H]1OC[C@@H](O)[C@H](O)[C@H]1O; InChIKey DGXURXUMSDNLNT-LGPZGGMRSA-M; ChEBI 143166; reaction: H2O + D-xylobiono-1,5-lactone <=> H+ + D-xylobionate (rxn54699)
D-xylotrionate (cpd38372): formula C15H25O14, charge -1; SMILES O=C([O-])[C@H](O)[C@@H](O)[C@@H](CO)O[C@@H]1OC[C@@H](O[C@@H]2OC[C@@H](O)[C@H](O)[C@H]2O)[C@H](O)[C@H]1O; InChIKey BVISSQNVOKXBRV-WKURFPTNSA-M; ChEBI 143167; reaction: H2O + D-xylotriono-1,5-lactone <=> H+ + D-xylotrionate (rxn54700)
D-xylotetraonate (cpd38373): formula C20H33O18, charge -1; SMILES O=C([O-])[C@H](O)[C@@H](O)[C@@H](CO)O[C@@H]1OC[C@@H](O[C@@H]2OC[C@@H](O[C@@H]3OC[C@@H](O)[C@H](O)[C@H]3O)[C@H](O)[C@H]2O)[C@H](O)[C@H]1O; InChIKey ODPPUXHVJBBEHZ-NMABQMPMSA-M; ChEBI 143168; reaction: H2O + D-xylotetraono-1,5-lactone <=> H+ + D-xylotetraonate (rxn54701)
D-cellotrionate (cpd38378): formula C18H31O17, charge -1; SMILES O=C([O-])[C@H](O)[C@@H](O)[C@H](O[C@@H]1O[C@H](CO)[C@@H](O[C@@H]2O[C@H](CO)[C@@H](O)[C@H](O)[C@H]2O)[C@H](O)[C@H]1O)[C@H](O)CO; InChIKey YFLYSNSGNLXMJW-REIOPUSASA-M; synonyms beta-D-glucosyl-(1->4)-beta-D-glucosyl-(1->4)-D-gluconate; ChEBI 143175; reaction: H2O + D-cellotriono-1,5-lactone <=> H+ + D-cellotrionate (rxn54711)
D-cellotetraonate (cpd38379): formula C24H41O22, charge -1; SMILES O=C([O-])[C@H](O)[C@@H](O)[C@H](O[C@@H]1O[C@H](CO)[C@@H](O[C@@H]2O[C@H](CO)[C@@H](O[C@@H]3O[C@H](CO)[C@@H](O)[C@H](O)[C@H]3O)[C@H](O)[C@H]2O)[C@H](O)[C@H]1O)[C@H](O)CO; InChIKey XVYVCBHKMNSDPD-HGEKWHHESA-M; synonyms beta-D-glucosyl-(1->4)-beta-D-glucosyl-(1->4)-beta-D-glucosyl-(1->4)-D-gluconate; ChEBI 143176; reaction: H2O + D-cellotetraono-1,5-lactone <=> H+ + D-cellotetraonate (rxn54712)
D-cellopentaonate (cpd38380): formula C30H51O27, charge -1; SMILES O=C([O-])[C@H](O)[C@@H](O)[C@H](O[C@@H]1O[C@H](CO)[C@@H](O[C@@H]2O[C@H](CO)[C@@H](O[C@@H]3O[C@H](CO)[C@@H](O[C@@H]4O[C@H](CO)[C@@H](O)[C@H](O)[C@H]4O)[C@H](O)[C@H]3O)[C@H](O)[C@H]2O)[C@H](O)[C@H]1O)[C@H](O)CO; InChIKey FSTNTTWISJSANC-GGMNNXMPSA-M; synonyms beta-D-glucosyl-(1->4)-beta-D-glucosyl-(1->4)-beta-D-glucosyl-(1->4)-beta-D-glucosyl-(1->4)-D-gluconate; ChEBI 143177; reaction: H2O + D-cellopentaono-1,5-lactone <=> H+ + D-cellopentaonate (rxn54713)
D-cellohexaonate (cpd38381): formula C36H61O32, charge -1; SMILES O=C([O-])[C@H](O)[C@@H](O)[C@H](O[C@@H]1O[C@H](CO)[C@@H](O[C@@H]2O[C@H](CO)[C@@H](O[C@@H]3O[C@H](CO)[C@@H](O[C@@H]4O[C@H](CO)[C@@H](O[C@@H]5O[C@H](CO)[C@@H](O)[C@H](O)[C@H]5O)[C@H](O)[C@H]4O)[C@H](O)[C@H]3O)[C@H](O)[C@H]2O)[C@H](O)[C@H]1O)[C@H](O)CO; InChIKey VNXNZTVFRFQYHM-WLFNWXPVSA-M; synonyms beta-D-glucosyl-(1->4)-beta-D-glucosyl-(1->4)-beta-D-glucosyl-(1->4)-beta-D-glucosyl-(1->4)-beta-D-glucosyl-(1->4)-D-gluconate; ChEBI 143178; reaction: H2O + D-cellohexaono-1,5-lactone <=> H+ + D-cellohexaonate (rxn54714)
D-maltotrionate (cpd38387): formula C18H31O17, charge -1; SMILES O=C([O-])[C@H](O)[C@@H](O)[C@H](O[C@H]1O[C@H](CO)[C@@H](O[C@H]2O[C@H](CO)[C@@H](O)[C@H](O)[C@H]2O)[C@H](O)[C@H]1O)[C@H](O)CO; InChIKey YFLYSNSGNLXMJW-IVJVVCOPSA-M; ChEBI 143189; reaction: H2O + D-maltotriono-1,5-lactone => H+ + D-maltotrionate (rxn54715)
D-maltotetraonate (cpd38388): formula C24H41O22, charge -1; SMILES O=C([O-])[C@H](O)[C@@H](O)[C@H](O[C@H]1O[C@H](CO)[C@@H](O[C@H]2O[C@H](CO)[C@@H](O[C@H]3O[C@H](CO)[C@@H](O)[C@H](O)[C@H]3O)[C@H](O)[C@H]2O)[C@H](O)[C@H]1O)[C@H](O)CO; InChIKey XVYVCBHKMNSDPD-CAFMPJKLSA-M; ChEBI 143190; reaction: H2O + D-maltotetraono-1,5-lactone => H+ + D-maltotetraonate (rxn54716)
D-maltopentaonate (cpd38389): formula C30H51O27, charge -1; SMILES O=C([O-])[C@H](O)[C@@H](O)[C@H](O[C@H]1O[C@H](CO)[C@@H](O[C@H]2O[C@H](CO)[C@@H](O[C@H]3O[C@H](CO)[C@@H](O[C@H]4O[C@H](CO)[C@@H](O)[C@H](O)[C@H]4O)[C@H](O)[C@H]3O)[C@H](O)[C@H]2O)[C@H](O)[C@H]1O)[C@H](O)CO; InChIKey FSTNTTWISJSANC-WVXRWCISSA-M; ChEBI 143191; reaction: H2O + D-maltopentaono-1,5-lactone => H+ + D-maltopentaonate (rxn54717)
D-maltohexaonate (cpd38390): formula C36H61O32, charge -1; SMILES O=C([O-])[C@H](O)[C@@H](O)[C@H](O[C@H]1O[C@H](CO)[C@@H](O[C@H]2O[C@H](CO)[C@@H](O[C@H]3O[C@H](CO)[C@@H](O[C@H]4O[C@H](CO)[C@@H](O[C@H]5O[C@H](CO)[C@@H](O)[C@H](O)[C@H]5O)[C@H](O)[C@H]4O)[C@H](O)[C@H]3O)[C@H](O)[C@H]2O)[C@H](O)[C@H]1O)[C@H](O)CO; InChIKey VNXNZTVFRFQYHM-UDVGAWOKSA-M; ChEBI 143192; reaction: H2O + D-maltohexaono-1,5-lactone => H+ + D-maltohexaonate (rxn54718)
D-maltoheptaonate (cpd38391): formula C42H71O37, charge -1; SMILES O=C([O-])[C@H](O)[C@@H](O)[C@H](O[C@H]1O[C@H](CO)[C@@H](O[C@H]2O[C@H](CO)[C@@H](O[C@H]3O[C@H](CO)[C@@H](O[C@H]4O[C@H](CO)[C@@H](O[C@H]5O[C@H](CO)[C@@H](O[C@H]6O[C@H](CO)[C@@H](O)[C@H](O)[C@H]6O)[C@H](O)[C@H]5O)[C@H](O)[C@H]4O)[C@H](O)[C@H]3O)[C@H](O)[C@H]2O)[C@H](O)[C@H]1O)[C@H](O)CO; InChIKey UKSFGJRYBMAOIA-SLVMBWJPSA-M; ChEBI 143193; reaction: H2O + D-maltoheptaono-1,5-lactone => H+ + D-maltoheptaonate (rxn54719)
D-cellohexaose (cpd38392): formula C36H62O31, charge 0; SMILES OC[C@H]1O[C@@H](O[C@H]2[C@H](O)[C@@H](O)[C@H](O[C@H]3[C@H](O)[C@@H](O)[C@H](O[C@H]4[C@H](O)[C@@H](O)[C@H](O[C@H]5[C@H](O)[C@@H](O)[C@H](O[C@H]6[C@H](O)[C@@H](O)C(O)O[C@@H]6CO)O[C@@H]5CO)O[C@@H]4CO)O[C@@H]3CO)O[C@@H]2CO)[C@H](O)[C@@H](O)[C@@H]1O; InChIKey OCIBBXPLUVYKCH-UOHXBEGVSA-N; synonyms Glc(b1-4)Glc(b1-4)Glc(b1-4)Glc(b1-4)Glc(b1-4)Glc; WURCS=2.0/2,6,5/[a2122h-1x_1-5][a2122h-1b_1-5]/1-2-2-2-2-2/a4-b1_b4-c1_c4-d1_d4-e1_e4-f1; beta-D-gluco-hexopyranosyl-(1->4)-beta-D-gluco-hexopyranosyl-(1->4)-beta-D-gluco-hexopyranosyl-(1->4)-beta-D-gluco-hexopyranosyl-(1->4)-beta-D-gluco-hexopyranosyl-(1->4)-D-gluco-hexopyranose; beta-D-glucopyranosyl-(1->4)-beta-D-glucopyranosyl-(1->4)-beta-D-glucopyranosyl-(1->4)-beta-D-glucopyranosyl-(1->4)-beta-D-glucopyranosyl-(1->4)-D-glucopyranose; ChEBI 143194; reaction: O2 + D-cellohexaose => H2O2 + D-cellohexaono-1,5-lactone (rxn54705)
S-tetradecanoyl-L-cysteinyl residue (cpd38393): formula C17H32NO2R2S, charge 1; SMILES *[NH2+][C@@H](CSC(=O)CCCCCCCCCCCCC)C(*)=O; synonyms S-tetradecanoyl-L-cysteinyl group; ChEBI 143199
S-octadecanoyl-L-cysteinyl residue (cpd38394): formula C21H40NO2R2S, charge 1; SMILES *[NH2+][C@@H](CSC(=O)CCCCCCCCCCCCCCCCC)C(*)=O; synonyms S-octadecanoyl-L-cysteinyl group; ChEBI 143200
S-(9Z-octadecenoyl)-L-cysteinyl residue (cpd38395): formula C21H38NO2R2S, charge 1; SMILES *[NH2+][C@@H](CSC(=O)CCCCCCC/C=C\CCCCCCCC)C(*)=O; synonyms S-(9Z-octadecenoyl)-L-cysteinyl group; ChEBI 143201
S-(5Z,8Z,11Z,14Z-eicosatetraenoyl)-L-cysteinyl residue (cpd38396): formula C23H36NO2R2S, charge 1; SMILES *[NH2+][C@@H](CSC(=O)CCC/C=C\C/C=C\C/C=C\C/C=C\CCCCC)C(*)=O; synonyms S-(5Z,8Z,11Z,14Z-icosatetraenoyl)-L-cysteinyl group; ChEBI 143202
N(6)-octadecanoyl-L-lysine residue (cpd38397): formula C24H47N2O2R2, charge 1; SMILES *[NH2+][C@@H](CCCCNC(=O)CCCCCCCCCCCCCCCCC)C(*)=O; ChEBI 143206
N(6)-dodecanoyl-L-lysine residue (cpd38402): formula C18H35N2O2R2, charge 1; SMILES *[NH2+][C@@H](CCCCNC(=O)CCCCCCCCCCC)C(*)=O; synonyms N(6)-dodecanoyl-L-lysyl residue; ChEBI 143221
N(6)-decanoyl-L-lysine residue (cpd38403): formula C16H31N2O2R2, charge 1; SMILES *[NH2+][C@@H](CCCCNC(=O)CCCCCCCCC)C(*)=O; ChEBI 143222
N-terminal N-hexadecanoylglycyl residue (cpd38404): formula C18H34NO2R, charge 0; SMILES *C(=O)CNC(=O)CCCCCCCCCCCCCCC; synonyms N-hexadecanoylglycyl group; N-palmitoylglycyl group; ChEBI 143223
(2S,3R)-dihydrodehydrodiconiferyl alcohol (cpd38405): formula C20H24O6, charge 0; SMILES COc1cc([C@H]2Oc3c(OC)cc(CCCO)cc3[C@@H]2CO)ccc1O; InChIKey SBLZVJIHPWRSQQ-HNAYVOBHSA-N; ChEBI 143257; reaction: NADPH + H+ + (2S,3R)-dihydrodehydrodiconiferyl alcohol <=> NADP + (R)-tetrahydrodehydrodiconiferyl alcohol (rxn54744)
(2R,3S)-dihydrodehydrodiconiferyl alcohol (cpd38406): formula C20H24O6, charge 0; SMILES COc1cc([C@@H]2Oc3c(OC)cc(CCCO)cc3[C@H]2CO)ccc1O; InChIKey SBLZVJIHPWRSQQ-BEFAXECRSA-N; ChEBI 143258; reaction: NADPH + H+ + (2R,3S)-dihydrodehydrodiconiferyl alcohol <=> NADP + (S)-tetrahydrodehydrodiconiferyl alcohol (rxn54743)